Enzyme: [DsrC]-trisulfide reductase
EC 1.8.5.10
Class: Oxidoreductases > Acting on a sulfur group of donors > With a quinone or similar compound as acceptor
Systematic name: hydrogen sulfide:[DsrC protein]-dithiol oxidoreductase (trisulfide-forming)
Also called: DsrMKJOP complex

[Reaction]
* hydrogen sulfide + a [DsrC protein]-dithiol + 2 quinone = a [DsrC protein]-trisulfide + 2 quinol

[Reactions in KEGG]
* Hydrogen sulfide + Protein dithiol + 2 p-Benzoquinone <=> Protein-trisulfide + 2 Hydroquinone (R13227)

[Substrates]
* hydrogen sulfide; [DsrC protein]-dithiol; quinone

[Products]
* [DsrC protein]-trisulfide; quinol

[Pathways]
* Sulfur metabolism (map00920)
* Metabolic pathways (map01100)
* Microbial metabolism in diverse environments (map01120)
* Sulfur cycle (map01320)

[Comment]
* This enzyme complex is present in both sulfate-reducing bacteria and sulfur-oxidizing bacteria, and acts in opposite directions during the reductive and oxidative pathways, respectively. DsrM and DsrP contain b-type hemes, DsrJ contains c-type hemes, DsrO is a ferredoxin-like protein, and DsrK is the catalytic subunit that acts as a disulfide reductase on DsrC proteins that contain a trisulfide bridge [1,3,4]. The complex receives the electrons from the membrane quinone pool [2,3].

[Orthologs]
* [DsrC]-trisulfide reductase subunit M (dsrM, K27187)
* [DsrC]-trisulfide reductase subunit K (dsrK, K27188)

[History]
* EC 1.8.5.10 created 2023

[References]
* Pott AS and Dahl C. Sirohaem sulfite reductase and other proteins encoded by genes at the dsr locus of Chromatium vinosum are involved in the oxidation of intracellular sulfur. Microbiology 144 ( Pt 7):1881-94 (1998) PMID:9695921
* Pires RH et al. Characterization of the Desulfovibrio desulfuricans ATCC 27774 DsrMKJOP complex--a membrane-bound redox complex involved in the sulfate respiratory pathway. Biochemistry 45:249-62 (2006) PMID:16388601
* Grein F et al. Biochemical characterization of individual components of the Allochromatium vinosum DsrMKJOP transmembrane complex aids understanding of complex function in vivo. J Bacteriol 192:6369-77 (2010) PMID:20952577
* Santos AA et al. A protein trisulfide couples dissimilatory sulfate reduction to energy conservation. Science 350:1541-5 (2015) PMID:26680199
